Caption: The general mechanisms of diabetic nephropathy.Schematic diagram of the protective function of melatonin against diabetic neuropathy by improving oxidative stress and inflammatory responses. Hyperglycemia activates many metabolic pathways like polyol pathway, and turnover of the mitochondrial energy-production complexes, leading to release of reactive intermediates. High glucose condition activates also PKC pathway, which lead to NF-kB activation. Melatonin inhibits reactive intermediates and NF-kB, and activates Nrf2, and as well as up regulates proteins expression of antioxidant enzymes, resulting in inhibits the oxidative stress and inflammation, and ultimately alleviating the development of diabetic neuropathy. ETC: electron transport chain; PKC: protein kinase c.
Paper: The neuroprotective effects of melatonin against diabetic neuropathy: A systematic review of non-clinical studies. Asieh Hosseini, et al. Front Pharmacol. 2022;13:984499. PMC9470957, F2
Pathway figure: Neuroprotective effects of melatonin against diabetic neuropathy: A systematic review of non-clinical studies
